Pyrrole-2-carboxylate: biotransformation pathway (enviPath, EAWAG-BBD)

Pyrrole-2-carboxylate (P2C) is a 5-membered N-heterocyclic compound and is an intermediate in the breakdown of collagen and hydroxyproline and possibly also tetrapyrrole ring systems such as hemes, chlorophyll, bile pigments and corrinoids. Industrially, P2C is employed in the synthesis of various pharmaceuticals. Recently the reversible activity of P2C decarboxylase has been of interest due to CO2-fixing and the green house effect. Very little if anything is known about the toxic effects of P2C. Only the first reactions (decarboxylation and oxygenation) have been shown experimentally, the remaining steps in degradation are proposed by (Hormann, K. and Andreesen, J. (1991) Archives of Microbiology. 157:43-48.), based on the presence of 2-Oxoglutarate as an intermediate metabolite.